MNXR200221: alpha-L-rhamnosyl-(1->4)-beta-D-glucuronate lyase

Reaction: alpha-L-rhamnose-(1->4)-D-glucuronate (MNXM1559986) = alpha-L-rhamnose (MNXM3536) + 4-deoxy-L-threo-hex-4-enopyranuronate (MNXM729034)
Mass and charge balanced.
EC numbers: 4.2.2.28 (alpha-L-rhamnosyl-(1->4)-beta-D-glucuronate lyase)

The same reaction in each source database:
- MetaCyc RXN-23708: alpha-L-rhamnose-(1->4)-D-glucuronate => alpha-L-rhamnopyranose + 4-deoxy-L-threo-hex-4-enopyranuronate
